MNXR206242: reaction in the MetaNetX namespace

Reaction: 1-Pentadecanoylglycerophosphocholine, Sn1-Lpc (15:0) [side 1] = 1-Pentadecanoylglycerophosphocholine, Sn1-Lpc (15:0) [side 2]
Mass and charge balanced. Transport between compartments.
Compounds:
- 1-Pentadecanoylglycerophosphocholine, Sn1-Lpc (15:0) (MNXM1560704; vmhM:pcholn15_hs), C23H49NO7P, charge 1, SMILES CCCCCCCCCCCCCCC(=O)OCC(O)COP(=O)(O)OCC[N+](C)(C)C

The same reaction in each source database:
- VMH PCHOLN15_HSt1e: 1-Pentadecanoylglycerophosphocholine, Sn1-Lpc (15:0) [extracellular] => 1-Pentadecanoylglycerophosphocholine, Sn1-Lpc (15:0) [cytosol]
